MNXR129559: omega-amidase

Reaction: 2-oxoglutaramate (MNXM1091725) + methylamine (MNXM255) = N-methyl-2-oxoglutaramate (MNXM4061) + NH4(+) (MNXM729302)
Mass and charge balanced.
EC numbers: 3.5.1.3 (omega-amidase)

The same reaction in each source database:
- SABIO-RK 10252: Methylamine + 2-Oxoglutaramate = NH3 + N-Methyl-2-oxoglutaramate
